Amorpha-4,11-diene (cpd14749) in ModelSEED biochemistry

formula C15H24, charge 0, mass 204.0; SMILES C=C(C)[C@@H]1CC[C@@H](C)[C@@H]2CCC(C)=C[C@@H]21; InChIKey HMTAHNDPLDKYJT-CBBWQLFWSA-N

Synonyms: (+)-amorpha-4,11-diene; (1R,4R,4aS,8aR)-4,7-dimethyl-1-(prop-1-en-2-yl)-1,2,3,4,4a,5,6,8a-octahydronaphthalene; amorphadiene

KEGG C16028; MetaCyc CPD-7554; ChEBI 52026

Formed in:
- Farnesyldiphosphate => PPi + Amorpha-4,11-diene (rxn07446, EC 4.2.3.24)
Consumed in:
- NADPH + O2 + H+ + Amorpha-4,11-diene => H2O + NADP + artemisinic alcohol (rxn24580, EC 1.14.13.-, 1.14.13.158)
- 3 NADPH + 3 O2 + 2 H+ + Amorpha-4,11-diene => 4 H2O + 3 NADP + artemisinate (rxn39972)
- 3 O2 + Amorpha-4,11-diene + 3 Reduced flavin <=> 4 H2O + 4 H+ + 3 Flavin + artemisinate (rxn40534, EC 1.14.14.114)
- O2 + Amorpha-4,11-diene + Reduced flavin <=> H2O + H+ + Flavin + artemisinic alcohol (rxn40588)
- 3 O2 + Amorpha-4,11-diene + 3 reduced [NADPH--hemoprotein reductase] <=> 4 H2O + 4 H+ + artemisinate + 3 oxidized [NADPH--hemoprotein reductase] (rxn50129)
- O2 + Amorpha-4,11-diene + reduced [NADPH--hemoprotein reductase] <=> H2O + H+ + artemisinic alcohol + oxidized [NADPH--hemoprotein reductase] (rxn50130)